PaaR regulon
Arthrobacter chlorophenolicus A6, RegPrecise 3

Biological process: Phenylacetic acid degradation
Effector: Phenylacetyl-CoA
Regulator family: TetR
Regulator locus tag: Achl_3049
Regulog: PaaR - Actinobacteria
Regulator type: Transcription factor
Regulation mode: repressor
Size: 15 genes in 6 operons
Method: comparative genomics reconstruction; positions are relative to the first gene's start codon

Regulated operons:
- paaI-paaK-paaR. Site: ACCTAATGAACATTCGGTAAAT at -42 (score 5.3). Genes: paaI (Achl_3047): Phenylacetic acid degradation protein PaaI, thioesterase; paaK (Achl_3048): Phenylacetate-coenzyme A ligase (EC 6.2.1.30); paaR (Achl_3049): Transcriptional regulator of phenylacetic acid degradation, TetR family.
- paaT. Site: ACCAACTGACCGTTCTGTCGGT at -73 (score 5.3). Genes: paaT (Achl_2302): Predicted phylacetic acid transporter PaaT.
- paaA-paaB-paaC-paaD-paaE-paaG. Site: CCTGAACGAACGGTCGGTAAAT at -64 (score 5.8). Genes: paaA (Achl_2964): Phenylacetate-CoA oxygenase, PaaA subunit; paaB (Achl_2963): Phenylacetate-CoA oxygenase, PaaB subunit; paaC (Achl_2962): Phenylacetate-CoA oxygenase, PaaC subunit; paaD (Achl_2961): Phenylacetate-CoA oxygenase, PaaD subunit; paaE (Achl_2960): Probable phenylacetic acid degradation NADH oxidoreductase paaE (EC 1.-.-.-); paaG (Achl_2959): Enoyl-CoA hydratase (EC 4.2.1.17).
- paaZ. Site: TATTACCGAACGGACGGTCAGT at -82 (score 6). Genes: paaZ (Achl_3053): Aldehyde dehydrogenase (EC 1.2.1.3), PaaZ.
- paaJ-paaF-paaH. Site: ACAGAACGAACGGTCGGTAAGT at -83 (score 6.1). Genes: paaJ (Achl_3063): Beta-ketoadipyl CoA thiolase (EC 2.3.1.-); paaF (Achl_3062): Enoyl-CoA hydratase (EC 4.2.1.17); paaH (Achl_3061): 3-hydroxybutyryl-CoA dehydrogenase (EC 1.1.1.157).
- paaY. Site: ACTGACCGTCCGTTCGGTAATA at -66 (score 5.5). Genes: paaY (Achl_3054): thioesterase superfamily protein.
